SynGO synapse annotation of Rpl13a
GO-CAM causal activity model. Organism: Mus musculus.
Rationale: 18/5/2018 Pim rule: NAS_CPLX_1 rationale: Ribosomes are present in the axonal compartment (Fig.1, RL22 used as marker protein using the RiboTag mouse line; electron and fluorescence microscopy) and protein translation is shown to occur in this compartment (PMID:27321671). RL13A is a generally accepted constituent of the ribosome. No functions of RL13A are known independent from the ribosomal complex. Inference to term "translation (GO:0006412)" occurs_in "presynapse (GO:0098793)" is trivial. C_ref CC: SynGO ID #1681 ("presynaptic ribosome") P_inf CC: SynGO ID #3140 P_inf CC additional: - Biesemann et al.(2014), PMID:24413018, TableS1, prep:synapse - Bayes et al.(2012), PMID:23071613, TableS1, prep:psd - Takamori et al.(2006), PMID:17110340, TableS1, prep:sv - Collins et al.(2006), PMID:16635246, consensus, prep:psd - Distler et al.(2014), PMID:25211037, Table S1, prep:synapse - Pocklington et al.(2006), PMID:16738568, Table S1, prep:masc-complex Complex membership: RL13A protein is a fixed member of the 60S ribosomal subunit complex. - Shown in crystal structure (PMID:28138070, see Fig.1, name: ul13) - GO annotations to "structural constituent of ribosome (GO:0003735)" (ISO and IEA). Experimental description: "In-depth protein profiling of the postsynaptic density from mouse hippocampus using data-independent acquisition proteomics."

Annotated activities:
1. activity of Rpl13a [PMID 25211037]
   part of: translation at presynapse [PMID 25211037]

Gene products: Rpl13a